Drug: Digestive enzyme derived from aspergillus
KEGG drug D08705
Also called: Diastase (Aspergillus); Taka-diastase (TN)

## Properties
* Source: Aspergillus oryzae

## Efficacy
* Digestant (enzyme)

## Classification
* Anatomical Therapeutic Chemical (ATC) classification > A ALIMENTARY TRACT AND METABOLISM > A09 DIGESTIVES, INCL. ENZYMES > A09A DIGESTIVES, INCL. ENZYMES > A09AA Enzyme preparations > A09AA01 Diastase
* Classification of Japanese OTC drugs > Agents for digestive organs > 13 Digestives
* Risk category of Japanese OTC drugs > Third-class OTC drugs > Inorganic and organic chemicals > Aspergillus oryzae fat digestive enzyme
* Risk category of Japanese OTC drugs > Third-class OTC drugs > Inorganic and organic chemicals > Takadiastase
* Risk category of Japanese OTC drugs > Third-class OTC drugs > Inorganic and organic chemicals > Biodiastase; Aspergillus oryzae digestive enzyme

## Comment
* alpha-amylase [EC:3.2.1.1]
* ATC code: A09AA01
* Chemical structure group: DG00109
* Product (DG00109): D03329<JP>

## Cross-references
* PubChem: 96025388
